Enzyme: adenylyl-sulfate reductase (glutathione)
EC 1.8.4.9
Class: Oxidoreductases > Acting on a sulfur group of donors > With a disulfide as acceptor
Systematic name: AMP,sulfite:glutathione-disulfide oxidoreductase (adenosine-5'-phosphosulfate-forming)
Also called: 5'-adenylylsulfate reductase (also used for EC 1.8.99.2); AMP,sulfite:oxidized-glutathione oxidoreductase (adenosine-5'-phosphosulfate-forming); plant-type 5'-adenylylsulfate reductase

Reaction
  AMP + sulfite + glutathione disulfide = adenylyl sulfate + 2 glutathione

Reactions in KEGG
  AMP + Sulfite + Glutathione disulfide <=> Adenylyl sulfate + 2 Glutathione (R05717)

Substrates
  AMP; sulfite; glutathione disulfide

Products
  adenylyl sulfate; glutathione

Pathways
  Sulfur metabolism (map00920)
  Metabolic pathways (map01100)
  Microbial metabolism in diverse environments (map01120)
  Sulfur cycle (map01320)

Comment
  This enzyme differs from EC 1.8.99.2, adenylyl-sulfate reductase, in using glutathione as the reductant. Glutathione can be replaced by gamma-glutamylcysteine or dithiothreitol, but not by thioredoxin, glutaredoxin or 2-sulfanylethan-1-ol (2-mercaptoethanol). The enzyme from the mouseear cress, Arabidopsis thaliana, contains a glutaredoxin-like domain. The enzyme is also found in other photosynthetic eukaryotes, e.g., the Madagascar periwinkle, Catharanthus roseus and the hollow green seaweed, Ulva intestinalis.

Orthologs
  adenylyl-sulfate reductase (glutathione) (APR, K05907): Arabidopsis APR2, APR1, APR3

History
  EC 1.8.4.9 created 2000, modified 2002

References
  Gutierrez-Marcos JF et al. Three members of a novel small gene-family from Arabidopsis thaliana able to complement functionally an Escherichia coli mutant defective in PAPS reductase activity encode proteins with a thioredoxin-like domain and "APS reductase" activity. Proc Natl Acad Sci U S A 93:13377-82 (1996) PMID:8917599
  Setya A et al. Sulfate reduction in higher plants: molecular evidence for a novel 5'-adenylylsulfate reductase. Proc Natl Acad Sci U S A 93:13383-8 (1996) PMID:8917600
  Bick JA et al. Glutaredoxin function for the carboxyl-terminal domain of the plant-type 5'-adenylylsulfate reductase. Proc Natl Acad Sci U S A 95:8404-9 (1998) PMID:9653199
